RNASE4
Organism: Homo sapiens
Identifier: P34096
Protein name: Ribonuclease 4

Regulation collected from pathway and interaction resources:
AR (Androgen receptor) regulates transcription of RNASE4 [DoRothEA-reviews, DoRothEA confidence A; PMID 17721441]
FOXP3 (Forkhead box protein P3) regulates transcription of RNASE4 [HTRIdb; PMID 20554955]

Intercellular roles and location: extracellular, secreted, secreted enzyme